Organism: Homo sapiens

Regulation collected from pathway and interaction resources:
- NFE2L2 (Nuclear factor erythroid 2-related factor 2) activates [this gene product] [ACSN, SPIKE, Wang; PMID 10821856, 10874044, 12356737, 12511571, 18241676, 18535259]
- BACH1 (Transcription regulator protein BACH1) inhibits [this gene product] [ACSN, Wang; PMID 10821856, 10874044, 12356737, 12511571]
- AKT1 (RAC-alpha serine/threonine-protein kinase) activates [this gene product] [HPRD, HPRD-phos, PhosphoPoint, PhosphoSite, RLIMS-P, SIGNOR, Wang, iPTMnet; PMID 15581622]
- ARNT+HIF1A complex activates [this gene product] [SPIKE; PMID 14517667]
- BLVRA (Biliverdin reductase A) activates [this gene product] [SPIKE; PMID 14988408]
- MT3 (Metallothionein-3) activates [this gene product] [NRF2ome, Wang; PMID 18554677]
- TNF (Tumor necrosis factor) acts on [this gene product] [NRF2ome; PMID 18202225]
- Signalling regulators without a cited paper, each activates [this gene product]: ADM, ARNT, CREB1, FOS, FOXP3, FXYD2, HIF1A, HPX, IGF1, IL6, JUN, KLF2, MAPK1, MAPK14, PPARG, PRNP, SAA1, TGFB1, UFD1 [Wang]
- Signalling regulators without a cited paper, each inhibits [this gene product]: BACH2, FOSL1, HSF1, USF2 [Wang]
- NFE2L2 (Nuclear factor erythroid 2-related factor 2) activates (majority of sources) or inhibits [this gene product] [DoRothEA-A, ExTRI, GOA, KEGG, KEGG-MEDICUS, NTNU.Curated, SIGNOR, TRRUST, DoRothEA confidence A; PMID 11274184, 12745069, 14688281, 14747657, 15122755, 15870071, 16407140, 16480751, 16551619, 16945925, 16951197, 17313370, 17408602, 17942419, 18006113, 18202225, 18381655, 18567745, 18586007, 18704831, 18771089, 19056485, 19454702, 19679681, 19931411, 20083128, 20345481, 20402460, 20558128, 20643109, 21037234, 21382013, 21443188, 21597468, 21622983, 21635873, 21658364, 21808062, 21908612, 21982894, 22107958, 22245129, 22370642, 22459801, 22484158, 22521774, 22541814, 22793650, 22901690, 23000247, 23046979, 23294286, 23347118, 23413426, 23479260, 23525690, 23571756, 23738042, 23826208, 23904790, 24024136, 24035498, 24140584, 24211276, 24434148, 24503931, 24755082, 24759106, 24844779, 25337552, 31257023]
- BACH1 (Transcription regulator protein BACH1) inhibits (majority of sources) or activates [this gene product] [DoRothEA-A, ExTRI, GEREDB, NTNU.Curated, PAZAR, SIGNOR, TRRUST, DoRothEA confidence A; PMID 12356737, 12511571, 14580148, 14747657, 15233805, 17257585, 17409198, 17942419, 18550526, 18771089, 19439223, 20083128, 20345481, 20501657, 20643109, 21555518, 21982894, 22107958, 22698995, 22735309, 23479260, 23737527]
- FOSB+JUN complex induces transcription of [this gene product] [ExTRI, GEREDB, NTNU.Curated; PMID 10600159, 10893216, 15599843, 16025135, 17204476, 17277740, 18689604, 20486760, 20643109, 20833713, 2121513, 24755082, 8223605, 8652184, 8774698, 8872603, 9535875, 9693113, 9837857]
- FOSB+JUNB complex induces transcription of [this gene product] [ExTRI, GEREDB, NTNU.Curated; PMID 10600159, 10893216, 15599843, 16025135, 17204476, 17277740, 18689604, 20486760, 20643109, 20833713, 2121513, 24755082, 8223605, 8652184, 8774698, 8872603, 9535875, 9693113, 9837857]
- FOSB+JUND complex induces transcription of [this gene product] [ExTRI, GEREDB, NTNU.Curated; PMID 10600159, 10893216, 15599843, 16025135, 17204476, 17277740, 18689604, 20486760, 20643109, 20833713, 2121513, 24755082, 8223605, 8652184, 8774698, 8872603, 9535875, 9693113, 9837857]
- FOSL1+JUN complex induces transcription of [this gene product] [ExTRI, GEREDB, NTNU.Curated; PMID 10600159, 10893216, 15599843, 16025135, 17204476, 17277740, 18689604, 20486760, 20643109, 20833713, 2121513, 24755082, 8223605, 8652184, 8774698, 8872603, 9535875, 9693113, 9837857]
- FOSL1+JUNB complex induces transcription of [this gene product] [ExTRI, GEREDB, NTNU.Curated; PMID 10600159, 10893216, 15599843, 16025135, 17204476, 17277740, 18689604, 20486760, 20643109, 20833713, 2121513, 24755082, 8223605, 8652184, 8774698, 8872603, 9535875, 9693113, 9837857]
- FOSL1+JUND complex induces transcription of [this gene product] [ExTRI, GEREDB, NTNU.Curated; PMID 10600159, 10893216, 15599843, 16025135, 17204476, 17277740, 18689604, 20486760, 20643109, 20833713, 2121513, 24755082, 8223605, 8652184, 8774698, 8872603, 9535875, 9693113, 9837857]
- FOSL2+JUN complex induces transcription of [this gene product] [ExTRI, GEREDB, NTNU.Curated; PMID 10600159, 10893216, 15599843, 16025135, 17204476, 17277740, 18689604, 20486760, 20643109, 20833713, 2121513, 24755082, 8223605, 8652184, 8774698, 8872603, 9535875, 9693113, 9837857]
- FOSL2+JUNB complex induces transcription of [this gene product] [ExTRI, GEREDB, NTNU.Curated; PMID 10600159, 10893216, 15599843, 16025135, 17204476, 17277740, 18689604, 20486760, 20643109, 20833713, 2121513, 24755082, 8223605, 8652184, 8774698, 8872603, 9535875, 9693113, 9837857]
- FOSL2+JUND complex induces transcription of [this gene product] [ExTRI, GEREDB, NTNU.Curated; PMID 10600159, 10893216, 15599843, 16025135, 17204476, 17277740, 18689604, 20486760, 20643109, 20833713, 2121513, 24755082, 8223605, 8652184, 8774698, 8872603, 9535875, 9693113, 9837857]
- FOS+JUN complex induces transcription of [this gene product] [ExTRI, GEREDB, NTNU.Curated; PMID 10600159, 10893216, 15599843, 16025135, 17204476, 17277740, 18689604, 20486760, 20643109, 20833713, 2121513, 24755082, 8223605, 8652184, 8774698, 8872603, 9535875, 9693113, 9837857]
- FOS+JUNB complex induces transcription of [this gene product] [ExTRI, GEREDB, NTNU.Curated; PMID 10600159, 10893216, 15599843, 16025135, 17204476, 17277740, 18689604, 20486760, 20643109, 20833713, 2121513, 24755082, 8223605, 8652184, 8774698, 8872603, 9535875, 9693113, 9837857]
- FOS+JUND complex induces transcription of [this gene product] [ExTRI, GEREDB, NTNU.Curated; PMID 10600159, 10893216, 15599843, 16025135, 17204476, 17277740, 18689604, 20486760, 20643109, 20833713, 2121513, 24755082, 8223605, 8652184, 8774698, 8872603, 9535875, 9693113, 9837857]
- JUN complex induces transcription of [this gene product] [ExTRI, GEREDB, NTNU.Curated; PMID 10600159, 10893216, 15599843, 16025135, 17204476, 17277740, 18689604, 20486760, 20643109, 20833713, 2121513, 24755082, 8223605, 8652184, 8774698, 8872603, 9535875, 9693113, 9837857]
- JUNB complex induces transcription of [this gene product] [ExTRI, GEREDB, NTNU.Curated; PMID 10600159, 10893216, 15599843, 16025135, 17204476, 17277740, 18689604, 20486760, 20643109, 20833713, 2121513, 24755082, 8223605, 8652184, 8774698, 8872603, 9535875, 9693113, 9837857]
- JUNB+JUND complex induces transcription of [this gene product] [ExTRI, GEREDB, NTNU.Curated; PMID 10600159, 10893216, 15599843, 16025135, 17204476, 17277740, 18689604, 20486760, 20643109, 20833713, 2121513, 24755082, 8223605, 8652184, 8774698, 8872603, 9535875, 9693113, 9837857]
- JUND complex induces transcription of [this gene product] [ExTRI, GEREDB, NTNU.Curated; PMID 10600159, 10893216, 15599843, 16025135, 17204476, 17277740, 18689604, 20486760, 20643109, 20833713, 2121513, 24755082, 8223605, 8652184, 8774698, 8872603, 9535875, 9693113, 9837857]
- JUN+JUNB complex induces transcription of [this gene product] [ExTRI, GEREDB, NTNU.Curated; PMID 10600159, 10893216, 15599843, 16025135, 17204476, 17277740, 18689604, 20486760, 20643109, 20833713, 2121513, 24755082, 8223605, 8652184, 8774698, 8872603, 9535875, 9693113, 9837857]
- JUN+JUND complex induces transcription of [this gene product] [ExTRI, GEREDB, NTNU.Curated; PMID 10600159, 10893216, 15599843, 16025135, 17204476, 17277740, 18689604, 20486760, 20643109, 20833713, 2121513, 24755082, 8223605, 8652184, 8774698, 8872603, 9535875, 9693113, 9837857]
- HIF1A (Hypoxia-inducible factor 1-alpha) induces transcription of [this gene product] [ARACNe-GTEx, DoRothEA-A, ExTRI, GEREDB, HTRIdb, KEGG, RegNetwork, TRED, DoRothEA confidence A; PMID 10600883, 11356853, 11592948, 14970910, 15050899, 15805230, 17122584, 17389506, 17996129, 18799519, 19254160, 19828020, 20526373, 20819234, 20833713]
- NFKB1 complex induces transcription of [this gene product] [ExTRI, NTNU.Curated, TFactS, TRRUST; PMID 10731581, 15345139, 15588712, 15599843, 16025135, 16033859, 18006113, 19275551, 19752329, 20332229, 20486760, 20643109, 21982894, 8016102, 8774698]
- NFKB1+NFKB2 complex induces transcription of [this gene product] [ExTRI, NTNU.Curated, TFactS, TRRUST; PMID 10731581, 15345139, 15588712, 15599843, 16025135, 16033859, 18006113, 19275551, 19752329, 20332229, 20486760, 20643109, 21982894, 8016102, 8774698]
- NFKB1+REL complex induces transcription of [this gene product] [ExTRI, NTNU.Curated, TFactS, TRRUST; PMID 10731581, 15345139, 15588712, 15599843, 16025135, 16033859, 18006113, 19275551, 19752329, 20332229, 20486760, 20643109, 21982894, 8016102, 8774698]
- NFKB1+RELA complex induces transcription of [this gene product] [ExTRI, NTNU.Curated, TFactS, TRRUST; PMID 10731581, 15345139, 15588712, 15599843, 16025135, 16033859, 18006113, 19275551, 19752329, 20332229, 20486760, 20643109, 21982894, 8016102, 8774698]
- NFKB1+RELB complex induces transcription of [this gene product] [ExTRI, NTNU.Curated, TFactS, TRRUST; PMID 10731581, 15345139, 15588712, 15599843, 16025135, 16033859, 18006113, 19275551, 19752329, 20332229, 20486760, 20643109, 21982894, 8016102, 8774698]
- NFKB2 complex induces transcription of [this gene product] [ExTRI, NTNU.Curated, TFactS, TRRUST; PMID 10731581, 15345139, 15588712, 15599843, 16025135, 16033859, 18006113, 19275551, 19752329, 20332229, 20486760, 20643109, 21982894, 8016102, 8774698]
- NFKB2+REL complex induces transcription of [this gene product] [ExTRI, NTNU.Curated, TFactS, TRRUST; PMID 10731581, 15345139, 15588712, 15599843, 16025135, 16033859, 18006113, 19275551, 19752329, 20332229, 20486760, 20643109, 21982894, 8016102, 8774698]
- NFKB2+RELA complex induces transcription of [this gene product] [ExTRI, NTNU.Curated, TFactS, TRRUST; PMID 10731581, 15345139, 15588712, 15599843, 16025135, 16033859, 18006113, 19275551, 19752329, 20332229, 20486760, 20643109, 21982894, 8016102, 8774698]
- NFKB2+RELB complex induces transcription of [this gene product] [ExTRI, NTNU.Curated, TFactS, TRRUST; PMID 10731581, 15345139, 15588712, 15599843, 16025135, 16033859, 18006113, 19275551, 19752329, 20332229, 20486760, 20643109, 21982894, 8016102, 8774698]
- REL complex induces transcription of [this gene product] [ExTRI, NTNU.Curated, TFactS, TRRUST; PMID 10731581, 15345139, 15588712, 15599843, 16025135, 16033859, 18006113, 19275551, 19752329, 20332229, 20486760, 20643109, 21982894, 8016102, 8774698]
- RELA complex induces transcription of [this gene product] [ExTRI, NTNU.Curated, TFactS, TRRUST; PMID 10731581, 15345139, 15588712, 15599843, 16025135, 16033859, 18006113, 19275551, 19752329, 20332229, 20486760, 20643109, 21982894, 8016102, 8774698]
- RELA+RELB complex induces transcription of [this gene product] [ExTRI, NTNU.Curated, TFactS, TRRUST; PMID 10731581, 15345139, 15588712, 15599843, 16025135, 16033859, 18006113, 19275551, 19752329, 20332229, 20486760, 20643109, 21982894, 8016102, 8774698]
- RELB complex induces transcription of [this gene product] [ExTRI, NTNU.Curated, TFactS, TRRUST; PMID 10731581, 15345139, 15588712, 15599843, 16025135, 16033859, 18006113, 19275551, 19752329, 20332229, 20486760, 20643109, 21982894, 8016102, 8774698]
- REL+RELA complex induces transcription of [this gene product] [ExTRI, NTNU.Curated, TFactS, TRRUST; PMID 10731581, 15345139, 15588712, 15599843, 16025135, 16033859, 18006113, 19275551, 19752329, 20332229, 20486760, 20643109, 21982894, 8016102, 8774698]
- REL+RELB complex induces transcription of [this gene product] [ExTRI, NTNU.Curated, TFactS, TRRUST; PMID 10731581, 15345139, 15588712, 15599843, 16025135, 16033859, 18006113, 19275551, 19752329, 20332229, 20486760, 20643109, 21982894, 8016102, 8774698]
- JUN (Transcription factor Jun) induces transcription of [this gene product] [ExTRI, GEREDB, NTNU.Curated; PMID 18689604, 20486760, 20833713, 24755082, 8774698, 8872603]
- USF1 (Upstream stimulatory factor 1) induces transcription of [this gene product] [DoRothEA-A, ExTRI, HOCOMOCO, HTRI, HTRIdb, JASPAR, PAZAR, RegNetwork, TRED, TRRUST, DoRothEA confidence A; PMID 15242350, 18331200, 2318208, 2722866, 7969144, 8760880]
- ASCL1 (Achaete-scute homolog 1) represses transcription of [this gene product] [ExTRI, NTNU.Curated; PMID 11171979, 12073088, 16705163, 21840992]
- ETS1 (Protein C-ets-1) induces transcription of [this gene product] [ExTRI, GEREDB, NTNU.Curated, RegNetwork, TRED, TRRUST, DoRothEA confidence A; PMID 10022513, 15590657, 16310515, 20348279]
- PPARA (Peroxisome proliferator-activated receptor alpha) induces transcription of [this gene product] [ExTRI, NTNU.Curated, TRRUST, DoRothEA confidence D; PMID 17413033, 20368269, 20709802, 24447094]
- PPARG (Peroxisome proliferator-activated receptor gamma) induces transcription of [this gene product] [ExTRI, GEREDB, NTNU.Curated, TRRUST, DoRothEA confidence D; PMID 17413033, 19734319, 19797172, 21571064]
- CREB1 (Cyclic AMP-responsive element-binding protein 1) activates (majority of sources) or inhibits [this gene product] [ExTRI, NTNU.Curated, RegNetwork, TRED, TRRUST, DoRothEA confidence A; PMID 14523007, 17313370, 19534727]
- MAFK (Transcription factor MafK) represses transcription of [this gene product] [ENCODE-proximal, ExTRI, NTNU.Curated; PMID 12356737, 22107958, 23737527]
- USF2 (Upstream stimulatory factor 2) induces transcription of [this gene product] [DoRothEA-A, ExTRI, GEREDB, HOCOMOCO, HTRI, HTRIdb, JASPAR, RegNetwork, TRED, TRRUST, DoRothEA confidence A; PMID 15242350, 15833736, 18331200]
- AR (Androgen receptor) induces transcription of [this gene product] [HTRIdb, TRRUST, DoRothEA confidence D; PMID 11965035, 20610535]
- ELK3 (ETS domain-containing protein Elk-3) induces transcription of [this gene product] [ExTRI, NTNU.Curated; PMID 16456000, 20348279]
- ERG (Transcriptional regulator ERG) induces transcription of [this gene product] [ExTRI, NTNU.Curated, RegNetwork, TRED, TRRUST, DoRothEA confidence A; PMID 10022513, 16310515]
- ETS2 (Protein C-ets-2) induces transcription of [this gene product] [ExTRI, NTNU.Curated; PMID 15590657, 20348279]
- FLI1 (Friend leukemia integration 1 transcription factor) induces transcription of [this gene product] [ExTRI, NTNU.Curated, RegNetwork, TRED, TRRUST, DoRothEA confidence A; PMID 10022513, 16310515]
- JUNB (Transcription factor JunB) induces transcription of [this gene product] [ExTRI, NTNU.Curated; PMID 17204476, 20833713]
- JUND (Transcription factor JunD) induces transcription of [this gene product] [ExTRI, NTNU.Curated; PMID 17204476, 20833713]
- MYC (Myc proto-oncogene protein) induces transcription of [this gene product] [ARACNe-GTEx, DoRothEA-A, ExTRI, HTRI, HTRIdb, NTNU.Curated, RegNetwork, TRED, DoRothEA confidence A; PMID 10600159, 12695333]
- NFKB1 (Nuclear factor NF-kappa-B p105 subunit) induces transcription of [this gene product] [ARACNe-GTEx, ExTRI, RegNetwork, TFactS, TRED, TRRUST, DoRothEA confidence A; PMID 19752329, 8016102]
- PRDM2 (PR domain zinc finger protein 2) induces transcription of [this gene product] [ExTRI, GOA, SIGNOR; PMID 8654390, 9111337]
- RELA (Transcription factor p65) induces transcription of [this gene product] [ExTRI, NTNU.Curated, TRRUST, DoRothEA confidence D; PMID 19752329, 8016102]
- STAT3 (Signal transducer and activator of transcription 3) induces transcription of [this gene product] [ARACNe-GTEx, GEREDB, RegNetwork, TRED, TRRUST, DoRothEA confidence A; PMID 19129475, 20568122]
- TP53 (Cellular tumor antigen p53) induces transcription of [this gene product] [ExTRI, NTNU.Curated; PMID 21552291, 24366007]
- ZNF143 (Zinc finger protein 143) induces transcription of [this gene product] [ExTRI, NTNU.Curated; PMID 10713159, 21840992]
- ATF4 (Cyclic AMP-dependent transcription factor ATF-4) induces transcription of [this gene product] [ExTRI, NTNU.Curated; PMID 11274184]
- CEBPA (CCAAT/enhancer-binding protein alpha) induces transcription of [this gene product] [ExTRI, GEREDB, NTNU.Curated, PAZAR, DoRothEA confidence D; PMID 20348279]
- CTCF (Transcriptional repressor CTCF) induces transcription of [this gene product] [ExTRI, NTNU.Curated; PMID 22495295]
- EGR1 (Early growth response protein 1) induces transcription of [this gene product] [ExTRI, NTNU.Curated, PAZAR, DoRothEA confidence D; PMID 11222374]
- ELK1 (ETS domain-containing protein Elk-1) induces transcription of [this gene product] [ExTRI, NTNU.Curated; PMID 20348279]
- FOXO1 (Forkhead box protein O1) induces transcription of [this gene product] [ExTRI, NTNU.Curated; PMID 24255720]
- FOXP3 (Forkhead box protein P3) induces transcription of [this gene product] [ExTRI, GEREDB, NTNU.Curated; PMID 15652505]
- KLF2 (Krueppel-like factor 2) induces transcription of [this gene product] [GEREDB, KEGG; PMID 18467642]
- MAF (Transcription factor Maf) induces transcription of [this gene product] [ExTRI, NTNU.Curated; PMID 14747657]
- MAFG (Transcription factor MafG) induces transcription of [this gene product] [ExTRI, NTNU.Curated; PMID 12453873]
- NR1I2 (Nuclear receptor subfamily 1 group I member 2) induces transcription of [this gene product] [NTNU.Curated; PMID 22541814]
- PPARD (Peroxisome proliferator-activated receptor delta) induces transcription of [this gene product] [NTNU.Curated; PMID 19903700]
- PPARGC1A (Peroxisome proliferator-activated receptor gamma coactivator 1-alpha) induces transcription of [this gene product] [NTNU.Curated; PMID 19903700]
- SMAD7 (SMAD family member 7) represses transcription of [this gene product] [GEREDB, TRRUST; PMID 11018038]
- SP1 (Transcription factor Sp1) induces transcription of [this gene product] [ExTRI, NTNU.Curated, RegNetwork, TRED, DoRothEA confidence D; PMID 20351094]
- SREBF1 (Sterol regulatory element-binding protein 1) induces transcription of [this gene product] [ExTRI, NTNU.Curated, TFactS, TRRUST, DoRothEA confidence A; PMID 17452746]
- SREBF2 (Sterol regulatory element-binding protein 2) induces transcription of [this gene product] [ExTRI, NTNU.Curated; PMID 17452746]
- STAT1 (Signal transducer and activator of transcription 1-alpha/beta) induces transcription of [this gene product] [PAZAR, TRRUST, DoRothEA confidence A; PMID 19129475]
- TFAP2A (Transcription factor AP-2-alpha) induces transcription of [this gene product] [ExTRI, NTNU.Curated, RegNetwork, TRED, TRRUST, DoRothEA confidence A; PMID 8016102]
- TFDP1 (Transcription factor Dp-1) induces transcription of [this gene product] [ExTRI, NTNU.Curated; PMID 18957281]
- TFDP2 (Transcription factor Dp-2) induces transcription of [this gene product] [ExTRI, NTNU.Curated; PMID 18957281]
- TFEC (Transcription factor EC) induces transcription of [this gene product] [ExTRI, NTNU.Curated; PMID 9256061]
- TP73 (Tumor protein p73) induces transcription of [this gene product] [ExTRI, NTNU.Curated; PMID 21552291]
- YY1 (Transcriptional repressor protein YY1) induces transcription of [this gene product] [ExTRI, NTNU.Curated; PMID 23919806]
- hsa-miR-122a;hsa-miR-122 targets the mRNA of [this gene product] [miRTarBase; PMID 20633528]
- hsa-miR-135a-3p targets the mRNA of [this gene product] [miRTarBase; PMID 32762552]
- hsa-miR-135b-3p targets the mRNA of [this gene product] [miRTarBase; PMID 32762552]
- hsa-miR-183 targets the mRNA of [this gene product] [miRTarBase; PMID 32602850]
- hsa-miR-196a-5p targets the mRNA of [this gene product] [miRTarBase; PMID 20127796]
- hsa-miR-200c targets the mRNA of [this gene product] [ncRDeathDB; PMID 25150313]
- hsa-miR-200c-5p targets the mRNA of [this gene product] [ncRDeathDB; PMID 25150313]
- hsa-miR-24-3p targets the mRNA of [this gene product] [miRTarBase; PMID 24854275]
- hsa-miR-9 targets the mRNA of [this gene product] [ncRDeathDB; PMID 20806079]
- hsa-miR-9-3p targets the mRNA of [this gene product] [ncRDeathDB; PMID 20806079]
- Small molecules without a cited paper, each acts on [this gene product]: 216239, 5329102 [CancerDrugsDB]
- Phosphorylation at Ser188 by AKT1 [HPRD, KEA, PhosphoSite, RLIMS-P, SIGNOR; PMID 15581622]
- Binding partners, no direction known: HEBP1 [KEGG]; [this gene product] [HINT, HPRD; PMID 12500973, 12842469, 15049686, 15297453, 15522396, 15525643, 18798608, 19601578, 19954435, 22276118, 27490825, 31276659]; STX1A [HuRI, IntAct; PMID 32296183]

Intercellular roles and location: ecm, extracellular, intracellular, receptor, transmembrane, transmembrane predicted
SIGNOR pathways: GPCR_HCC; Hepatocellular Tumor

Target: HMOX1
Identifier: P09601
Protein name: Heme oxygenase 1